Organism: Psychromonas ingrahamii 37
Source: RegPrecise 3
Regulator type: Transcription factor
Regulation mode: repressor (activator)
Size: 1 genes in 1 operons
Method: comparative genomics reconstruction; positions are relative to the first gene's start codon

Regulated operons:
- fabB. Site: AACTGATCAGACCAGTG at -173 (score 5). Genes: fabB (Ping_1995): fatty oxidation complex, alpha subunit FadB.

Regulon: FadR regulon
Biological process: Fatty acid degradation
Effector: Palmitoyl-CoA; Oleoyl-CoA
Regulator family: GntR/Others
Regulator locus tag: Ping_1661
Regulog: FadR - Psychromonadaceae/Aeromonadales
